Ortholog: homeo domain only family, other
KEGG ortholog K09362

## Functional classification
* KEGG Orthology (KO) > Brite Hierarchies > Protein families: genetic information processing > Transcription factors
* Transcription factors > Eukaryotic type > Helix-turn-helix > Homeo domain other

## Genes in model organisms
* Drosophila melanogaster (fruit fly): ro, z
* Caenorhabditis elegans (nematode): unc-30

## References
* Tomlinson A et al. rough, a Drosophila homeobox gene required in photoreceptors R2 and R5 for inductive interactions in the developing eye. Cell 55:771-84 (1988) PMID:2903798
